COQ3: pathway-derived functional interactions
Reactome functional interaction network. Organism: Homo sapiens.

COQ3 is acted on by [activation, same complex] COQ6, COQ7, COQ9.
COQ3 is acted on by [activation] COQ8A, COQ8B.
COQ3 is functionally linked, without direction, to [same complex] COQ4, COQ5.